Curated chemical-gene interactions, Comparative Toxicogenomics Database
Organism: Homo sapiens

Interactions in context:
- DPYD gene polymorphism results in increased susceptibility to the compound (PMID 18633250)

Compound: 5-fluoropyrimidine (MeSH C029269)
